HutC regulon
Azospirillum sp. B510, RegPrecise 3

Biological process: Histidine utilization
Effector: cis-Urocanic acid
Regulator family: GntR/Others
Regulator locus tag: AZL_c00100
Regulog: HutC - Rhodospirillales
Regulator type: Transcription factor
Regulation mode: repressor
Size: 6 genes in 2 operons
Method: comparative genomics reconstruction; positions are relative to the first gene's start codon

Regulated operons:
Operon hutF-hutH-hutG
  Sites: GGGTTGCCTATACTTGTA at -49 (score 3.6); GTGTTGTCTATAATAGCG at -29 (score 3.7)
  hutF (AZL_c00080): Formiminoglutamic iminohydrolase (EC 3.5.3.13)
  hutH (AZL_c00070): Histidine ammonia-lyase (EC 4.3.1.3)
  hutG (AZL_c00060): N-formylglutamate deformylase (EC 3.5.1.68)
Operon hutI-hutC-hutU
  Sites: CGCTATTATAGACAACAC at -110 (score 3.6); TACAAGTATAGGCAACCC at -90 (score 3.8)
  hutI (AZL_c00090): Imidazolonepropionase (EC 3.5.2.7)
  hutC (AZL_c00100): Histidine utilization repressor, GntR family
  hutU (AZL_c00110): Urocanate hydratase (EC 4.2.1.49)
